NEDD4L-SLC22A6 complex
Homo sapiens, CORUM

Both Nedd4-1 and Nedd4-2 are important regulators for hOAT1 ubiquitination, expression, and function. Yet, they play distinct roles. Nedd4-2 but not Nedd4-1 is critical mediator for PKC-regulated hOAT1 (SL22A6) ubiquitination, expression, and transport activity.

Functions: organic anion transport
Cell line: HEK293T cells
Purification: coimmunoprecipitation
Reference: PMID 26823285

Subunits (2):
- NEDD4L (NEDD4 like E3 ubiquitin protein ligase): E3 ubiquitin-protein ligase NEDD4-like
- SLC22A6 (solute carrier family 22 member 6): Solute carrier family 22 member 6
